UQCRH: pathway-derived functional interactions
Reactome functional interaction network. Organism: Homo sapiens.

UQCRH acts on [catalysis] CYCS.
UQCRH is acted on by [activation] BCS1L, LETM1, TTC19.
UQCRH is acted on by [catalysis, same complex, shared input] MT-CYB, UQCRB, UQCRQ.
UQCRH is acted on by [catalysis, shared input] UQCC3.
UQCRH is functionally linked, without direction, to [same complex, shared input] CYC1, UQCR10, UQCR11, UQCRC1, UQCRC2, UQCRFS1.